# GTF2I (general transcription factor IIi)

Organism: Homo sapiens
Source: OmniPath curated transcription factor targets

Targets, with the resources that list them (3):
- DNAAF4 (dynein axonemal assembly factor 4): CollecTRI, DoRothEA, ExTRI, TRRUST; PMID 18445785
- HSPA5 (heat shock protein family A (Hsp70) member 5): CollecTRI, DoRothEA, ExTRI, SIGNOR, TRRUST; PMID 15664986, 19097122, 21503958
- SIRT1 (sirtuin 1): CollecTRI, DoRothEA, ExTRI, IntAct, TRRUST; PMID 21407215
